2-hydroxy-3-butenylglucosinolate (cpd26644) in ModelSEED biochemistry

formula C11H18NO10S2, charge -1, mass 389.0; SMILES C=CC(O)C/C(=N/OS(=O)(=O)[O-])S[C@@H]1O[C@H](CO)[C@@H](O)[C@H](O)[C@H]1O; InChIKey MYHSVHWQEVDFQT-KIKSCADISA-M

Synonyms: 2-hydroxy-but-3-enyl-glucosinolate; CPDQT-421; xi-progoitrin

MetaCyc CPDQT-421

Formed in:
- O2 + Gluconapin + Donor-H2 <=> H2O + Acceptor + 2-hydroxy-3-butenylglucosinolate (rxn27067)
Consumed in:
- Benzoyl-CoA + 2-hydroxy-3-butenylglucosinolate <=> CoA + 2-benzoyloxy-3-butenylglucosinolate (rxn21838)
- Sinapoyl-CoA + 2-hydroxy-3-butenylglucosinolate <=> CoA + 2-sinapoyloxy-3-butenylglucosinolate (rxn21840)